Protein: ITGAE (integrin subunit alpha E)
Species: Homo sapiens
Database: PhosphoSitePlus regulatory sites
Protein type: Membrane protein, integral; Motility/polarity/chemotaxis
UniProt: P38570

Modified sites with a known effect (1):
- S1163 phosphorylation: YQQLNLEsIRKAQLK | function: intracellular localization | process: cell adhesion, induced | note: recruit Pxn at the contact area, outside-in signaling  ; clustering and lysosome relocalization | PMID 29021139
